Receptor: CSF1R
Organism: Homo sapiens
Protein name: Macrophage colony-stimulating factor 1 receptor

Ligands in cell-cell communication lists:
- CSF1 (Macrophage colony-stimulating factor 1): listed by Baccin 2019 (via LIANA), CellCall (via LIANA), CellChatDB (via LIANA), CellChatDB v2, CellPhoneDB (via LIANA), CellPhoneDB v5, CellTalkDB, Cellinker (via LIANA), ConnectomeDB2025, EMBRACE (via LIANA), Guide to Pharmacology (via LIANA), HPMR (via LIANA), ICELLNET (via LIANA), ICELLNET v2, LRdb, NicheNet v1, NicheNet v2, OmniPath ligrecextra, Pavlicev 2017, Qiao 2014, Ramilowski 2015, Raredon 2019, connectomeDB2020, iTALK; CSF signalling; secreted signaling; KEGG: hsa04060; Signaling by Colony-Stimulating factor; ligand-receptor; Cytokine: RTK; secreted ligand; inferred from the human pair; literature supported; stimulation; CSF; PMID 26095744, 8355686, 7883784, 2408759, 22902366, 1702217, 22153499, 22483114, 26235028, 39416792, 24890514
- IL34 (Interleukin-34): listed by Baccin 2019 (via LIANA), CellChatDB (via LIANA), CellChatDB v2, CellPhoneDB (via LIANA), CellPhoneDB v5, CellTalkDB, Cellinker (via LIANA), ConnectomeDB2025, EMBRACE (via LIANA), ICELLNET (via LIANA), ICELLNET v2, LRdb, NicheNet v1, NicheNet v2, OmniPath ligrecextra, Ramilowski 2015, connectomeDB2020, iTALK; CSF signalling; secreted signaling; KEGG: hsa04060; Signaling by Interleukin; ligand-receptor; Cytokine: RTK; secreted ligand; literature supported; predicted; stimulation; cytokine; PMID 26095744, 22729249, 18467591, 23478061, 29796177, 22483114, 30205037, 39416792, 24890514, 31616414
- CSF2 (Granulocyte-macrophage colony-stimulating factor): listed by Baccin 2019 (via LIANA), CellPhoneDB (via LIANA), CellTalkDB, Guide to Pharmacology (via LIANA), LIANA consensus, LRdb, NicheNet v1, NicheNet v2, OmniPath ligrecextra, Ramilowski 2015, Raredon 2019, iTALK; literature supported; CSF; PMID 26198319, 32196115, 32103204
- CSF3 (Granulocyte colony-stimulating factor): listed by Baccin 2019 (via LIANA), CellPhoneDB (via LIANA), CellTalkDB, EMBRACE (via LIANA), Guide to Pharmacology (via LIANA), LIANA consensus, LRdb, NicheNet v1, NicheNet v2, OmniPath ligrecextra, Ramilowski 2015, iTALK; literature supported; PMID 26198319, 32196115, 32103204
- CSF1+IL34: listed by ICELLNET (via LIANA), LIANA consensus
- 24-Epibrassinolide: listed by MetaLinksDB; metabolite binding; score 339
- Calcitriol: listed by MetaLinksDB; metabolite inhibition; score 829
- D-Mannose: listed by MetaLinksDB; metabolite binding; score 439
- Fumaric acid: listed by MetaLinksDB; metabolite binding; score 428
- Guanosine diphosphate: listed by MetaLinksDB; metabolite activation; score 907
- Guanosine triphosphate: listed by MetaLinksDB; metabolite activation; score 907
- IL34+CSF1: listed by ICELLNET v2; Cytokine: RTK; PMID 26095744
- L-2,4-diaminobutyric acid: listed by MetaLinksDB; metabolite binding; score 529
- L-Fucose: listed by MetaLinksDB; metabolite binding; score 800
- LY6G6F (Lymphocyte antigen 6 complex locus protein G6f): listed by NicheNet v2
- Sulfate: listed by MetaLinksDB; metabolite binding; score 800
- Sunitinib: listed by MetaLinksDB; metabolite binding; score 986; metabolite inhibition
- TREM2 (Triggering receptor expressed on myeloid cells 2): listed by ConnectomeDB2025; PMID 33841415
- beta-Sitostenone: listed by MetaLinksDB; metabolite binding; score 428
- colony stimulating factor 1 (MCSF): listed by Kirouac 2010